Organism: Bos taurus
Source: CORUM 5.0

Subunits:
- STMN1
- TUBA4A
- TUBB1

Complex: STMN1-TUBA4A-TUBB1 complex